visual signal transduction

Organism: Homo sapiens
Source: BioCarta (as imported by the Pathway Interaction Database) rhodopsinpathway

Steps (the source gives no order; links and order are inferred where one step's product is used by another), forming a cycle whose starting point here is arbitrary:

Reaction 1: Complex assembly
Reaction: all-trans retinal Rhodopsin/Arrestin → Arrestin (ARRB1) + 11-cis retinal Rhodopsin
Where:
  all-trans retinal Rhodopsin/Arrestin = complex of all-trans retinal Rhodopsin {inactive}, Arrestin (ARRB1)
Next: step 2, step 4

Reaction 2
Reaction: 11-cis retinal Rhodopsin → all-trans retinal Rhodopsin
Activated by: the process absorption of light
Next: step 5, step 3

Reaction 3
Reaction: all-trans retinal Rhodopsin → all-trans retinal Rhodopsin {inactive}
Catalyst: opsin kinase (GRK1) | Recoverin (RCVRN)
Next: step 4

Reaction 4: Complex assembly
Reaction: all-trans retinal Rhodopsin {inactive} + Arrestin (ARRB1) → all-trans retinal Rhodopsin/Arrestin
Next: step 1

Reaction 5: Complex assembly
Reaction: Transducin + gtp → transducin-beta/transducin-gamma + transducin-alpha (GNAT1) + guanosine diphosphate
Catalyst: all-trans retinal Rhodopsin
Where:
  Transducin = complex of transducin-alpha (GNAT1), transducin-gamma (GNGT2), G-beta (GNB1)
  transducin-beta/transducin-gamma = complex of transducin-gamma (GNGT2), G-beta (GNB1)
Next: step 6

Reaction 6
Reaction: PDE6 → PDE6 {active}
Catalyst: transducin-alpha (GNAT1)
Where:
  PDE6 = complex of PDE6B, PDE6A, 2 PDE6G
  PDE6 {active} = complex of PDE6B, PDE6A, 2 PDE6G
Next: step 7

Reaction 7
Reaction: guanosine 3',5'-cyclic phosphate → gmp
Catalyst: PDE6 {active}
Next: step 14, step 8

Reaction 8: Transport
Reaction: calcium [extracellular region] → calcium [cytoplasm]
Catalyst: guanosine 3',5'-cyclic phosphate
Inhibitors (-): gmp
Next: step 9

Reaction 9
Reaction: GCAP (GUCA1A) → GCAP (GUCA1A) {active}
Catalyst: calcium [cytoplasm]
Next: step 10, step 12

Reaction 10
Reaction: GC2 (SLC25A18) → GC2 (SLC25A18) {active}
Catalyst: GCAP (GUCA1A) {active}
Next: step 11

Reaction 11
Reaction: gtp → guanosine 3',5'-cyclic phosphate
Catalyst: GC2 (SLC25A18) {active}
Next: step 7, step 14, step 8

Reaction 12
Reaction: GC1 (SLC25A22) → GC1 (SLC25A22) {active}
Catalyst: GCAP (GUCA1A) {active}
Next: step 13

Reaction 13
Reaction: gtp → guanosine 3',5'-cyclic phosphate
Catalyst: GC1 (SLC25A22) {active}
Next: step 7, step 14, step 8

Reaction 14: Transport
Reaction: sodium [extracellular region] → sodium [cytoplasm]
Catalyst: guanosine 3',5'-cyclic phosphate
Inhibitors (-): gmp

Members (13): ARRB1, GNAT1, GNB1, GNGT2, GRK1, GUCA1A, PDE6A, PDE6B, PDE6G, RCVRN, RHO, SLC25A18, SLC25A22